MNXR99271: Beta oxidation of long chain fatty acid (odd chain)

Reaction: NADH (MNXM10) + acetyl-CoA (MNXM1104266) + FADH2 (MNXM1105762) + C9:0 fatty acyl-coa (MNXM164656) = FAD (MNXM1364149) + C11:0 fatty acyl-coa (MNXM164611) + CoA (MNXM727276) + NAD(+) (MNXM8) + H2O (WATER)
Not balanced or not checked.
Compounds:
- NADH (MNXM10; chebi:57945), C21H27N7O14P2, charge -2, SMILES NC(=O)C1=CN([C@@H]2O[C@H](COP(=O)([O-])OP(=O)([O-])OC[C@H]3O[C@@H](N4C=NC5=C4N=CN=C5N)[C@H](O)[C@@H]3O)[C@@H](O)[C@H]2O)C=CC1
- acetyl-CoA (MNXM1104266; chebi:57288), C23H34N7O17P3S, charge -4, SMILES CC(=O)SCCNC(=O)CCNC(=O)[C@H](O)C(C)(C)COP(=O)([O-])OP(=O)([O-])OC[C@H]1O[C@@H](N2C=NC3=C2N=CN=C3N)[C@H](O)[C@@H]1OP(=O)([O-])[O-]
- FADH2 (MNXM1105762; chebi:58307), C27H33N9O15P2, charge -2, SMILES CC1=CC2=C(C=C1C)N(C[C@H](O)[C@H](O)[C@H](O)COP(=O)([O-])OP(=O)([O-])OC[C@H]1O[C@@H](N3C=NC4=C3N=CN=C4N)[C@H](O)[C@@H]1O)C1=C(N2)C(=O)NC(=O)N1
- C9:0 fatty acyl-coa (MNXM164656; biggM:c90coa)
- FAD (MNXM1364149; chebi:57692), C27H33N9O15P2, charge 0, SMILES CC1=CC2=C(C=C1C)N(C[C@H](O)[C@H](O)[C@H](O)COP(=O)(O)OP(=O)(O)OC[C@H]1O[C@@H](N3C=NC4=C3N=CN=C4N)[C@H](O)[C@@H]1O)C1=NC(=O)NC(=O)C1=N2
- C11:0 fatty acyl-coa (MNXM164611; biggM:c110coa)
- CoA (MNXM727276; chebi:57287), C21H32N7O16P3S, charge -4, SMILES CC(C)(COP(=O)([O-])OP(=O)([O-])OC[C@H]1O[C@@H](N2C=NC3=C2N=CN=C3N)[C@H](O)[C@@H]1OP(=O)([O-])[O-])[C@@H](O)C(=O)NCCC(=O)NCCS
- NAD(+) (MNXM8; chebi:57540), C21H26N7O14P2, charge -1, SMILES NC(=O)C1=CC=C[N+]([C@@H]2O[C@H](COP(=O)([O-])OP(=O)([O-])OC[C@H]3O[C@@H](N4C=NC5=C4N=CN=C5N)[C@H](O)[C@@H]3O)[C@@H](O)[C@H]2O)=C1
- H2O (WATER; mnx:WATER), H2O, charge 0, SMILES [H]O[H]

The same reaction in each source database:
- BiGG FAOXC11090m (Beta oxidation of long chain fatty acid (odd chain)): Acetyl-CoA + Flavin adenine dinucleotide reduced + H+ + Nicotinamide adenine dinucleotide - reduced + C9:0 fatty acyl-coa = Coenzyme A + Flavin adenine dinucleotide oxidized + H2O H2O + Nicotinamide adenine dinucleotide + C11:0 fatty acyl-coa
